APRT (Homo sapiens): relations recorded in PathBank
Pathway Commons derived these pairs by rule from the database's reactions. Any PMIDs belong to those reactions, and may not test the pair.

APRT catalyses a step that follows the step catalysed by AARS1; AARS2; ACSS1; ACSS2; ASNS; ASS1; CARS1; DARS1; EARS2; ENPP1; EPRS1; FARSA; FARSB; GARS1; HARS1; HARS2; IARS1; KARS1; LARS1; MARS1; NADSYN1; NARS1; QARS1; RARS1; RARS2.
APRT catalyses a step that follows the step catalysed by SARS1; SEPHS2; TARS1; TPK1; VARS1; WARS1; WARS2; YARS1.
APRT catalyses a step that precedes the step catalysed by ASNS; DARS1; ENPP1; EPRS1; NARS1; SEPHS2.